Aminoacyl-tRNA
KEGG compound C05156

## Properties
Formula: C12H19NO11PR3(C5H8O6PR)n

## Reactions
Aminoacyl-tRNA + Phosphatidylglycerol <=> Aminoacyl-phosphatidylglycerol + tRNA (R04684)
Aminoacyl-tRNA + Peptidyl-tRNA <=> tRNA + Peptidyl-aminoacyl-tRNA (R04685, EC 2.3.2.12)

## Comment
Generic compound in reaction hierarchy

## Cross-references
PubChem: 7573
ChEBI: 2651
